Ortholog: inducible T-cell co-stimulator
KEGG ortholog K06713
Symbol: ICOS, AILIM, CD278

## Pathways
- Cell adhesion molecules (map04514)
- T cell receptor signaling pathway (map04660)
- Intestinal immune network for IgA production (map04672)
- Primary immunodeficiency (map05340)

## Diseases
- Common variable immunodeficiency (H00088)

## Functional classification
- KEGG Orthology (KO) > Brite Hierarchies > Protein families: signaling and cellular processes > CD molecules
- CD molecules > Proteins

## Genes in model organisms
- Homo sapiens (human): ICOS
- Mus musculus (house mouse): Icos
- Rattus norvegicus (rat): Icos

## References
- Hutloff A et al. ICOS is an inducible T-cell co-stimulator structurally and functionally related to CD28. Nature 397:263-6 (1999) PMID:9930702
- Simpson TR et al. Regulation of CD4 T cell activation and effector function by inducible costimulator (ICOS). Curr Opin Immunol 22:326-32 (2010) doi:10.1016/j.coi.2010.01.001
